Reaction: H2O + Galabiose <-> alpha-D-Galactose + beta-D-Galactose (SABIO-RK)
MetaNetX Reaction: MNXR131891

Homo sapiens: alpha-galactosidase (EC 3.2.1.22).
  H2O + Galabiose => beta-D-Galactose + alpha-D-Galactose; pH 4.5, 37 °C; Km(Galabiose) 0.0055 ± 0.0008 M, Vmax 0.0002633 ± 1.667e-05 mol s^-1 g^-1, concentration(Galabiose) 0.0005 to 0.01 M